Organism: Escherichia coli K-12 MG1655
Location: Cell inner membrane; Multi-pass membrane protein
General function: Involved in transport
Specific function: Transporter for GABA

## Metabolites
gamma-Aminobutyric acid; Hydrogen ion

## Gene Ontology
Component: cell part; integral to membrane; intrinsic to membrane; membrane; membrane part
Function: active transmembrane transporter activity; amine transmembrane transporter activity; amino acid transmembrane transporter activity; L-amino acid transmembrane transporter activity; L-gamma-aminobutyric acid transmembrane transporter activity; transmembrane transporter activity; transporter activity
Process: amine transport; amino acid transport; establishment of localization; gamma-aminobutyric acid transport; L-amino acid transport; transmembrane transport; transport

## References
PMID 9278503, PMID 15919996, PMID 16738553, PMID 8297211, PMID 9205837

Protein: GABA permease (gabP, b2663, UniProt P25527); also called 4-amino butyrate transport carrier, Gamma-aminobutyrate permease